Possible Homo sapiens genes, matched automatically to the figure's text: TRPC3, RHO, GLUD2
Possible Mus musculus genes, matched automatically to the figure's text: Trpc3, Rho, Ir1

Caption: mGluR1-TRPC3 signaling at parallel fiber-Purkinje cell synapses. TRPC3 is central to the glutamate-triggered pathway that is vital for Purkinje cell function and, when disrupted, results in cerebellar ataxia. Please see main text for details. AMPAR AMPA receptor, GluD2 δ2 glutamate receptor, IP 3R1 inositol triphosphate receptor type 1, mGluR1 metabotropic glutamate receptor subtype 1, PKC protein kinase C, PLC phospholipase C, PLD phospholipase D, TRPC3 transient receptor potential channel C3
Paper: The Moonwalker Mouse: New Insights into TRPC3 Function, Cerebellar Development, and Ataxia. Esther B. E. Becker. Cerebellum. 2014;13(5):628-636. PMC4155175, F3
Pathway figure: mGluR1-TRPC3 signaling at parallel fiber-Purkinje cell synapses
